# sli
Organism: Drosophila melanogaster
Protein name: Protein slit

Receptors in cell-cell communication lists:
1. Fili: listed by FlyPhoneDB2; other; moderate rank; prediction
2. Sdc (Syndecan): listed by FlyPhoneDB2; Slit-Robo signaling pathway; high rank; annotation
3. caps: listed by FlyPhoneDB2; other; moderate rank; prediction
4. robo1: listed by FlyPhoneDB2; Slit-Robo signaling pathway; high rank; annotation
5. robo2: listed by FlyPhoneDB2; Slit-Robo signaling pathway; high rank; annotation
6. robo3: listed by FlyPhoneDB2; Slit-Robo signaling pathway; high rank; annotation
7. trn: listed by FlyPhoneDB2; other; moderate rank; prediction